C1x-C5x:*-O5x:C8y+C8y-C8y+C8y
KEGG reaction class RC01658 (atom-type changes at the reaction centre, the different atoms and the matched atoms)

Substrate-product pairs:
- Tetracenomycin F1 / Tetracenomycin D3
- Nogalonate / Deoxynogalonate
- 12-Deoxyaklanonic acid / Aklanonate
- Norsolorinic acid / Norsolorinic acid anthrone

Reactions:
- 12-Deoxyaklanonic acid + Oxygen <=> Aklanonate + H2O (R06679)
- Tetracenomycin F1 + Oxygen <=> Tetracenomycin D3 + H2O (R06700)
- Deoxynogalonate + Oxygen <=> Nogalonate + H2O (R09327)
- Norsolorinic acid anthrone + Oxygen <=> Norsolorinic acid + H2O (R10224)

Pathways:
- Aflatoxin biosynthesis (rn00254)
- Biosynthesis of type II polyketide products (rn01057)
- Metabolic pathways (rn01100)
- Biosynthesis of secondary metabolites (rn01110)

Orthologs:
- deoxynogalonate / 12-deoxyaklanonic acid monooxygenase [EC:1.13.12.22 1.13.12.-] (K15941)
- tetracenomycin F1 monooxygenase [EC:1.13.12.21] (K15969)
- noranthrone monooxygenase [EC:1.13.12.20] (K17643)
